Mefenamic Acid
Rattus norvegicus, Comparative Toxicogenomics Database, MeSH D008528

Interactions in context:
- Mefenamic Acid inhibits the reaction [SULT1A1 protein results in increased sulfation of 6-hydroxymelatonin] (PMID 11181495)
- Mefenamic Acid inhibits the reaction [SULT1A1 protein results in increased sulfation of Dopamine] (PMID 11181495)
- Mefenamic Acid inhibits the reaction [SULT1A1 protein results in increased sulfation of harmol] (PMID 11181495)
- Mefenamic Acid inhibits the reaction [SULT1A1 protein results in increased sulfation of naringenin] (PMID 11181495)
- Mefenamic Acid inhibits the reaction [SULT1A1 protein results in increased sulfation of salicylamide] (PMID 11181495)

Effects on cell and tissue processes:
- Mefenamic Acid results in increased glycogen catabolic process, in Liver (PMID 2930582)
- Mefenamic Acid results in increased glycolytic process, in Liver (PMID 2930582)
- Mefenamic Acid inhibits the reaction [Triiodothyronine results in increased positive regulation of DNA-binding transcription factor activity], in Pituitary Gland, Cell Line, Tumor (PMID 31566444)
